Participants:
- a ribonucleoside 5'-triphosphate [nucleoside 5'-triphoshate(4−)]: CHEBI:61557; formula C5H8O13P3R, charge -4; SMILES *[C@@H]1O[C@H](COP(=O)([O-])OP(=O)([O-])OP(=O)([O-])[O-])[C@@H](O)[C@H]1O
- pyruvate: CHEBI:15361; formula C3H3O3, charge -1; SMILES CC(=O)C(=O)[O-]
- a ribonucleoside 5'-diphosphate [nucleoside 5'-diphosphate(3−)]: CHEBI:57930; formula C5H8O10P2R, charge -3; SMILES *[C@@H]1O[C@H](COP(=O)([O-])OP(=O)([O-])[O-])[C@@H](O)[C@H]1O
- phosphoenolpyruvate [phosphonatoenolpyruvate]: CHEBI:58702; formula C3H2O6P, charge -3; SMILES C=C(OP(=O)([O-])[O-])C(=O)[O-]
- H(+) [hydron]: CHEBI:15378; formula H, charge 1; SMILES [H+]
Reaction SMILES (left to right): *[C@@H]1O[C@H](COP(=O)([O-])OP(=O)([O-])OP(=O)([O-])[O-])[C@@H](O)[C@H]1O.CC(=O)C(=O)[O-]>>*[C@@H]1O[C@H](COP(=O)([O-])OP(=O)([O-])[O-])[C@@H](O)[C@H]1O.C=C(OP(=O)([O-])[O-])C(=O)[O-].[H+]
Status: approved, chemically balanced.

These participants make up RHEA:56960: a ribonucleoside 5'-triphosphate + pyruvate = a ribonucleoside 5'-diphosphate + phosphoenolpyruvate + H(+)
Cross-references: KEGG R02320
General form of 5 reaction(s):
- pyruvate + ATP = phosphoenolpyruvate + ADP + H(+) (RHEA:18157)
- GTP + pyruvate = phosphoenolpyruvate + GDP + H(+) (RHEA:30295)
- UTP + pyruvate = phosphoenolpyruvate + UDP + H(+) (RHEA:56948)
- CTP + pyruvate = CDP + phosphoenolpyruvate + H(+) (RHEA:56952)
- ITP + pyruvate = IDP + phosphoenolpyruvate + H(+) (RHEA:56956)
